Pathway: UMP biosynthesis via salvage pathway
Organism: Stutzerimonas stutzeri (strain A1501) (Pseudomonas stutzeri)

Class: Pyrimidine metabolism

Sub-pathway: UMP from uracil
Step 1 of 1: Uracil phosphoribosyltransferase, gene upp (PST_3175), UniProt A4VPB2, EC 2.4.2.9
  UMP + diphosphate = 5-phospho-alpha-D-ribose 1-diphosphate + uracil [RHEA:13017]
  Cofactors: Mg(2+)
  Regulation: Allosterically activated by GTP.
  Function: Catalyzes the conversion of uracil and 5-phospho-alpha-D-ribose 1-diphosphate (PRPP) to UMP and diphosphate.
  Evidence for the pathway: by sequence model
